Category: LOW DENSITY LIPOPROTEIN CHOLESTEROL LEVEL QUANTITATIVE TRAIT LOCUS 2
Organism: Homo sapiens
Source: DisGeNet, disease

Members (8):
- ABCA1, APOA2, APOE, EPHX2, GHR, ITIH4, LDLR, PPP1R17